MNXR147704: protein-tyrosine-phosphatase

Reaction: 2 H(+) + Protein tyrosine + phosphate = Protein tyrosine phosphate + H2O
Mass and charge balanced.
EC numbers: 3.1.3.48 (protein-tyrosine-phosphatase)

The same reaction in each source database:
- SABIO-RK 2491: H2O + Protein tyrosine phosphate = Phosphate + Protein tyrosine
